Pathway figure: Schematic of energy metabolism dysfunction promoting carcinogenic risks and cancer development
Paper: Energy metabolic dysfunction as a carcinogenic factor in cancer cells. Yongyan Sun, et al. Clin Transl Med. 2016;5:14. PMC4823226, F1

Caption: Schematic of energy metabolism dysfunction promoting carcinogenic risks and cancer development. Different types of environmental factors (physical, chemical and biological factors) could act on cancer cells and the tumor microenvironment. Cancer cells usually show aerobic glycolysis and abnormal signal pathway regulations. Pentose phosphate pathway can be upregulated to increasing the amount of NADPH and ribose-5-phoshate, which are used for energy generation and DNA replication, as well as counteracting proportion of ROS for protecting cancer cells from oxidative stress. The inhibition of oxidative phosphorylation at the same time can result in the accumulation of lactate and the acid microenvironment. Moreover, several signal pathways, such as the Akt-mTOR signal pathway and the HIF signal pathway, are involved in the dysfunction of energy metabolism and can co-active a hypoxic tumor microenvironment
